MNXR165675: reaction in the MetaNetX namespace

Reaction: holo-[ACP] (MNXM1091285) + 3-oxo-(13Z)-octadecenoyl-[ACP] (MNXM1091334) + CO2 (MNXM13) = (11Z)-hexadecenoyl-[ACP] (MNXM1091333) + carboxyacetyl-[acyl-carrier protein] (MNXM731937)
Not balanced or not checked.
Compounds:
- holo-[ACP] (MNXM1091285; rheaG:9685)
- 3-oxo-(13Z)-octadecenoyl-[ACP] (MNXM1091334; rheaG:9922)
- CO2 (MNXM13; chebi:16526), CO2, charge 0, SMILES O=C=O
- (11Z)-hexadecenoyl-[ACP] (MNXM1091333; rheaG:9921)
- carboxyacetyl-[acyl-carrier protein] (MNXM731937; chebi:17330), C3H3O3S*, charge 0, SMILES [*]SC(=O)CC(=O)O

The same reaction in each source database:
- Rhea 14565: (11Z)-hexadecenoyl-[ACP] + malonyl-[ACP] + H(+) = 3-oxo-(13Z)-octadecenoyl-[ACP] + holo-[ACP] + CO2
